Gnpat (MGI:MGI:1343460)
GO-CAM causal activity model. Organism: Mus musculus.

Annotated activities:
- Gnpat has catalytic activity [direct assay: PMID 10456321]
- Gnpat has glycerone-phosphate O-acyltransferase activity [direct assay: PMID 11792727]
- Gnpat acts causally upstream of or within ether lipid biosynthetic process [author statement supported by traceable reference: PMID 10456321]
- Gnpat acts causally upstream of or within membrane organization [mutant phenotype: PMID 12874108]
- Gnpat acts causally upstream of or within cerebellum morphogenesis [mutant phenotype: PMID 19270340]
- Gnpat acts causally upstream of or within myelination [mutant phenotype: PMID 19270340]
- Gnpat acts causally upstream of or within paranodal junction assembly [mutant phenotype: PMID 19270340]
- Gnpat acts causally upstream of or within synapse assembly [mutant phenotype: PMID 19270340]
- Gnpat has protein binding; input Pts [physical interaction: PMID 11591653]
Other statements:
- Gnpat (located in peroxisomal matrix) [author statement supported by traceable reference: PMID 10395968]